Organism: Escherichia coli O6:H1 (strain CFT073 / ATCC 700928 / UPEC)

Member: Ribulose-phosphate 3-epimerase, gene rpe (c4156), UniProt P0AG08, EC 5.1.3.1
  D-ribulose 5-phosphate = D-xylulose 5-phosphate [RHEA:13677]
  Cofactors: a divalent metal cation
  Function: Catalyzes the reversible epimerization of D-ribulose 5-phosphate to D-xylulose 5-phosphate.
  Evidence for the pathway: by sequence model

Pathway: Carbohydrate degradation in Escherichia coli O6:H1 (strain CFT073 / ATCC 700928 / UPEC).
